Epoprostenol (USAN/INN)
KEGG drug D00106
Also called: Prostaglandin I2; Prostacyclin

## Properties
  Formula: C20H32O5
  Exact mass: 352.2250
  Mol weight: 352.46

## Efficacy
  Platelet aggregation inhibitor, Prostaglandin I2 receptor agonist

## Diseases
  Pulmonary arterial hypertension

## Targets
  PTGIR

## Pathways of the targets
  Neuroactive ligand-receptor interaction (hsa04080)
  Vascular smooth muscle contraction (hsa04270)
  Platelet activation (hsa04611)

## Class
  Blood modifier agent
  DG01950  Antithrombotic agent
  DG01712  Antiplatelet agent
  Hormonal agent
  DG01961  Prostaglandin derivative
  DG01810  Prostacycline derivative

## Classification
  Anatomical Therapeutic Chemical (ATC) classification > B BLOOD AND BLOOD FORMING ORGANS > B01 ANTITHROMBOTIC AGENTS > B01A ANTITHROMBOTIC AGENTS > B01AC Platelet aggregation inhibitors excl. heparin > B01AC09 Epoprostenol
  Drug groups > Blood modifier agent > DG01950  Antithrombotic agent > DG01712  Antiplatelet agent > DG00157  Epoprostenol
  Drug groups > Hormonal agent > DG01961  Prostaglandin derivative > DG01810  Prostacycline derivative > DG00157  Epoprostenol
  Target-based classification of drugs > G Protein-coupled receptors > Rhodopsin family > Prostacyclin > PTGIR

## Comment
  Eicosanoids, Prostacycline derivative
  Same as: C01312
  ATC code: B01AC09
  Chemical structure group: DG00157
  Product (DG00157): D01337<JP/US>

## Cross-references
  CAS: 35121-78-9
  PubChem: 7847174
  ChEBI: 15552
  LigandBox: D00106
  NIKKAJI: J17.550A
